Text mining of the figure suggests these Homo sapiens genes: BCR, CD19, PTEN, CD37, TSC2, RHEB, RBL2, MYB
Text mining of the figure suggests these Mus musculus genes: Bcr, Cd19, Pten, Cd37, Tsc2, tp, tor, Rheb, Rbl2, Myb

Caption: PI3K/AKT signaling pathway map. Nodes in red represent HHS-UC-related genes.
Paper: Network Pharmacology Prediction and Molecular Docking-Based Strategy to Discover the Potential Pharmacological Mechanism of Huai Hua San Against Ulcerative Colitis. Jiaqin Liu, et al. Drug Des Devel Ther. 2021;15:3255-3276. PMC8326529, F9
Pathway figure: Network Pharmacology Prediction and Molecular Docking-Based Strategy to Discover the Potential Pharmacological Mechanism of Huai Hua San Against Ulcerative Colitis
